Bile acid synthesis pathways in human
Gut Microbiome and Bile Acid Metabolism in Liver Disease: Mechanisms, Clinical Implications, and Therapeutic Opportunities. Huiping Zhou, et al. Pharmacol Rev. 2026 Mar;78(2). PMC13258129, F1

In humans, 75–90% of bile acids are synthesized via the classic pathway in the endoplasmic reticulum, initiated by CYP7A1, which converts cholesterol to 7 α-hydroxycholesterol. Subsequent oxidation by HSD3B7 forms 7α-hydroxy-4-cholesten-3-one (C4), a key intermediate and biomarker of bile acid synthesis. Sterol 12α-hydroxylase (CYP8B1) directs C4 toward CA formation through 12α-hydroxylation, side-chain oxidation, and peroxisomal β-oxidation. In the absence of CYP8B1, C4 is processed via CYP27A1-dependent mitochondrial oxidation to yield CDCA. CYP8B1 activity thus determines the CA/CDCA ratio, influencing bile acid hydrophobicity, receptor signaling, and metabolic regulation. CYP7A1, cholesterol 7α-hydroxylase; CA, cholic acid; CDCA, chenodeoxycholic acid

Automatic matches of the figure's words to Homo sapiens gene names (unchecked): CYP7A1, CYP27A1, HSD3B7, CYP8B1, CYP7B1
